rhodopsin
KEGG ortholog K04250
Symbol: RHO, OPN2

[Pathways]
Phototransduction (map04744)

[Diseases]
Retinitis pigmentosa (H00527)
Congenital stationary night blindness (H00787)
Familial flecked retina syndrome (H00825)

[Functional classification]
KEGG Orthology (KO) > Brite Hierarchies > Protein families: signaling and cellular processes > G protein-coupled receptors
G protein-coupled receptors > Rhodopsin family > Vision > Opsin

[Genes in model organisms]
Homo sapiens (human): RHO
Mus musculus (house mouse): Rho
Rattus norvegicus (rat): Rho
Danio rerio (zebrafish): rho, exorh, opn1mw1, opn1mw4, opn1mw2, opn1mw3, rhol

[Cross-references]
GO: 0008020
TC: 9.A.14.1.2 9.A.14.1.12

[References]
Nathans J and Hogness DS. Isolation and nucleotide sequence of the gene encoding human rhodopsin. Proc Natl Acad Sci U S A 81:4851-5 (1984) PMID:6589631
